# myelin expression factor 2
KEGG ortholog K24992
Symbol: MYEF2

[Functional classification]
KEGG Orthology (KO) > Brite Hierarchies > Protein families: genetic information processing > Transcription factors
Transcription factors > Eukaryotic type > Other transcription factors > Others

[Genes in model organisms]
Homo sapiens (human): MYEF2
Mus musculus (house mouse): Myef2
Drosophila melanogaster (fruit fly): rump
Rattus norvegicus (rat): Myef2
Danio rerio (zebrafish): myef2

[References]
Steplewski A et al. Regulation of mouse myelin basic protein gene transcription by a sequence-specific single-stranded DNA-binding protein in vitro. Gene 154:215-8 (1995) PMID:7534248
